Adrb3: innate immunity interactions
Curated in InnateDB. Organism: Mus musculus.

Adrb3 interacts with SRC (physical association). affinity chromatography technology, PMID 11013230; coimmunoprecipitation, PMID 11013230; anti tag coimmunoprecipitation, fibroblast, kidney, PMID 11013230
Adrb3 interacts with Src (physical association). coimmunoprecipitation, fibroblast, embryonic fibroblast cell line, PMID 11013230